Compound: Nostopeptolide A1
KEGG compound C15697

## Properties
  Formula: C53H80N10O14
  Exact mass: 1080.5855
  Mol weight: 1081.2609
  Sequence: 0 Butyrate-Ile  1 Ser  2 Pro  3 Leu  4 Man  5 Leu  6 Gly  7 Asn 8 Tyr  9 Pro  (Cyclization: 1-9)
  Type: PKNRP
  Organism: Nostoc sp. GSV224
  Gene: 0-3 NosA [UP:Q9RAH4]; 4 NosB [UP:Q9RAH3]; 5-7 NosC [UP:Q9RAH2]; 8-9 NosD [UP:Q9RAH1]

## Comment
  2 Pro is modified by 4-methyl. (i.e. 4-Methylproline, MePro)
  3 Leu is modified by acetate. (i.e. Leucylacetate, LeuAc)

## Cross-references
  PubChem: 47205023
  ChEBI: 80031
  NIKKAJI: J2.795.754D
